Reaction: 1,2-Diacyl-sn-glycerol(20:5(5Z,8Z,11Z,14Z,17Z)/20:5(5Z,8Z,11Z,14Z,17Z)) + Phosphatidylcholine(16:0/20:5(5Z,8Z,11Z,14Z,17Z)) = 1-16:0-2-lysophosphatidylcholine + Triacylglycerol (20:5(5Z,8Z,11Z,14Z,17Z)/20:5(5Z,8Z,11Z,14Z,17Z)/20:5(5Z,8Z,11Z,14Z,17Z))
Not balanced or not checked.
Compounds:
- 1,2-Diacyl-sn-glycerol(20:5(5Z,8Z,11Z,14Z,17Z)/20:5(5Z,8Z,11Z,14Z,17Z)) (MNXM1091561; biggM:12dgr205n3)
- Phosphatidylcholine(16:0/20:5(5Z,8Z,11Z,14Z,17Z)) (MNXM1093729; biggM:pc160205n3)
- 1-16:0-2-lysophosphatidylcholine (MNXM1091649; biggM:1agpc160)
- Triacylglycerol (20:5(5Z,8Z,11Z,14Z,17Z)/20:5(5Z,8Z,11Z,14Z,17Z)/20:5(5Z,8Z,11Z,14Z,17Z)) (MNXM1094232; biggM:tag205n3205n3205n3)

The same reaction in each source database:
- BiGG: 1-16:0-2-lysophosphatidylcholine + Triacylglycerol (20:5(5Z,8Z,11Z,14Z,17Z)/20:5(5Z,8Z,11Z,14Z,17Z)/20:5(5Z,8Z,11Z,14Z,17Z)) = 1,2-Diacyl-sn-glycerol(20:5(5Z,8Z,11Z,14Z,17Z)/20:5(5Z,8Z,11Z,14Z,17Z)) + Phosphatidylcholine(16:0/20:5(5Z,8Z,11Z,14Z,17Z))

Names: Phospholipid: diacylglycerol acyltransferase (20:5(5Z,8Z,11Z,14Z,17Z)/20:5(5Z,8Z,11Z,14Z,17Z)/20:5(5Z,8Z,11Z,14Z,17Z))

Source identifiers: BiGG PLDAGAT_EPA_EPA_EPA_PC_2_c
MetaNetX MNXR161117
